Enzyme: geraniol dehydrogenase (NADP+)
EC 1.1.1.183
Class: Oxidoreductases > Acting on the CH-OH group of donors > With NAD+ or NADP+ as acceptor
Systematic name: geraniol:NADP+ oxidoreductase

[Reaction]
  geraniol + NADP+ = geranial + NADPH + H+

[Reactions in KEGG]
  Nerol + NADP+ <=> cis-Citral + NADPH + H+ (R08083)
  beta-Citronellol + NADP+ <=> (R)-(+)-Citronellal + NADPH + H+ (R08084)
  (-)-Citronellol + NADP+ <=> (S)-(-)-Citronellal + NADPH + H+ (R08085)
  Geraniol + NADP+ <=> Geranial + NADPH + H+ (R03581)

[Substrates]
  geraniol; NADP+

[Products]
  geranial; NADPH; H+

[Pathways]
  Pinene, camphor and geraniol degradation (map00907)
  Microbial metabolism in diverse environments (map01120)

[Comment]
  Also acts, more slowly on farnesol but not on nerol. The enzyme produces a mixture known as citral, which includes geranial and neral. It is still not known whether neral is produced directly by the enzyme, or by isomerization of geranial.

[Orthologs]
  alcohol/geraniol dehydrogenase (NADP+) (ahr, K12957): E. coli ahr

[History]
  EC 1.1.1.183 created 1983

[References]
  Potty VH and Bruemmer JH. Oxidation of geraniol by an enzyme system from orange. Phytochemistry 9:1001-1007 (1970)
  Sekiwa-Iijima Y et al. Geraniol dehydrogenase activity related to aroma formation in ginger (Zingiber officinale Roscoe). J Agric Food Chem 49:5902-6 (2001) PMID:11743782
  Saito Y et al. Crystallization and preliminary X-ray analysis of geraniol dehydrogenase from Backhousia citriodora (lemon myrtle). Acta Crystallogr Sect F Struct Biol Cryst Commun 67:665-7 (2011) PMID:21636906
